Hypothetical Scheme Showing the Possible Signaling Circuitry That Controls Cytokinesis in Arabidopsis.Components in the NACK-PQR pathway are shown
The MAP Kinase MPK4 Is Required for Cytokinesis in Arabidopsis thaliana. Ken Kosetsu, et al. Plant Cell. 2010 Nov;22(11):3778-3790. PMC3015120, Figure 7

Hypothetical Scheme Showing the Possible Signaling Circuitry That Controls Cytokinesis in Arabidopsis.Components in the NACK-PQR pathway are shown. The MPK4 MAPK plays a crucial role downstream of MKK6/ANQ MAPKK during formation of the cell plate. MPK4 might repress transcription of the MPK11 gene in a cytokinesis-independent manner (1); alternatively, the proper progression of the formation of the cell plate that is mediated by MPK4 might repress the transcription of MPK11 (cytokinesis-dependent mechanism) (2).

Text mining of the figure suggests these Homo sapiens genes: MAP2K5, MAPK8, MAPK12, MAPK10, TBPL1, MAPK11, MAPK3, MAP2K6, MAPK9, MAP2K3, MAP2K4, TES, MAPK13, MAPK1, MAPK14, MAP2K7, KIF1B
